Reaction: (S)-reticuline (MNXM1059) + S-adenosyl-L-methionine (MNXM1363767) = S-adenosyl-L-homocysteine (MNXM1102167) + H(+) (MNXM1) + (R)-laudanine (MNXM30318)
Mass and charge balanced.
Compounds:
- (S)-reticuline (MNXM1059; chebi:57873), C19H24NO4, charge 1, SMILES COC1=CC2=C(C=C1O)[C@H](CC1=CC(O)=C(OC)C=C1)[NH+](C)CC2
- S-adenosyl-L-methionine (MNXM1363767; chebi:59789), C15H23N6O5S, charge 1, SMILES C[S+](CC[C@H]([NH3+])C(=O)[O-])C[C@H]1O[C@@H](N2C=NC3=C2N=CN=C3N)[C@H](O)[C@@H]1O
- S-adenosyl-L-homocysteine (MNXM1102167; chebi:57856), C14H20N6O5S, charge 0, SMILES NC1=NC=NC2=C1N=CN2[C@@H]1O[C@H](CSCC[C@H]([NH3+])C(=O)[O-])[C@@H](O)[C@H]1O
- H(+) (MNXM1; mnx:PROTON), H, charge 1, SMILES [H+]
- (R)-laudanine (MNXM30318; chebi:76001), C20H26NO4, charge 1, SMILES COC1=CC2=C(C=C1OC)[C@@H](CC1=CC(O)=C(OC)C=C1)[NH+](C)CC2

The same reaction in each source database:
- ModelSEED: S-Adenosyl-L-methionine + (+)-Reticuline = S-Adenosyl-homocysteine + H+ + (-)-Laudanidine

Names: S-adenosyl-L-methionine:(S)-reticuline methyltransferase 7-O-methyltransferase; R08787
EC numbers: 2.1.1.-
Source identifiers: ModelSEED rxn15789
MetaNetX MNXR173590
